A compound

## Properties
Formula: C3H6O
Exact mass: 58.0419
Mol weight: 58.08

## Reactions
Acetoacetate <=> this compound + CO2 (R01366, EC 4.1.1.4)
this compound + NADPH + H+ <=> Propan-2-ol + NADP+ (R01550, EC 1.1.1.80)
Acetone cyanohydrin <=> Hydrogen cyanide + this compound (R01553, EC 4.1.2.46, 4.1.2.47)
Pyruvate oxime + this compound <=> Pyruvate + Acetone oxime (R03796, EC 2.6.3.1)
2 Atrazine + Oxygen <=> 2 Deisopropylatrazine + 2 this compound (R05564, EC 1.14.15.-)
2 Deethylatrazine + Oxygen <=> 2 Deisopropyldeethylatrazine + 2 this compound (R05568, EC 1.14.15.-)
this compound + HCO3- + 2 ATP + 3 H2O <=> Acetoacetate + 2 AMP + 4 Orthophosphate (R05735, EC 6.4.1.6)
Marmesin + [Reduced NADPH---hemoprotein reductase] + Oxygen <=> Psoralen + [Oxidized NADPH---hemoprotein reductase] + this compound + 2 H2O (R08207, EC 1.14.14.141)
trans,trans-Farnesyl diphosphate + 2 H2O <=> Geosmin + Diphosphate + this compound (R08543, EC 4.1.99.16, 4.2.3.22)
(+)-Columbianetin + [Reduced NADPH---hemoprotein reductase] + Oxygen <=> Angelicin + [Oxidized NADPH---hemoprotein reductase] + this compound + 2 H2O (R09002, EC 1.14.14.148, 1.14.13.115)
(1E,4S,5E,7R)-Germacra-1(10),5-dien-11-ol + H2O <=> Geosmin + this compound (R09487, EC 4.1.99.16)
Propan-2-ol + NAD+ <=> this compound + NADH + H+ (R10703, EC 1.1.1.-)
this compound + NADPH + H+ + Oxygen <=> Methyl acetate + NADP+ + H2O (R10704, EC 1.14.13.226)

## Pathways
Butanoate metabolism (map00650)
Metabolic pathways (map01100)

## Modules
Ketone body biosynthesis, acetyl-CoA => acetoacetate/3-hydroxybutyrate/acetone (M00088)

## Classification
Lipids > FA  Fatty acyls > FA12 Oxygenated hydrocarbons

Name of this compound: Acetone
KEGG compound C00207
Also called: Dimethyl ketone; 2-Propanone; Propan-2-one

## Comment
Same as: D02311

## Cross-references
CAS: 67-64-1
PubChem: 3507
ChEBI: 15347
LIPIDMAPS: LMFA12000057
KNApSAcK: C00048304 C00048954
PDB-CCD: ACN[PDBj]
J-GLOBAL: J2.365E
